retinol palmitate
Equus caballus, Comparative Toxicogenomics Database, MeSH C014794

Interactions in context:
- [PNLIPRP2 protein co-treated with CLPS protein] results in increased hydrolysis of retinol palmitate (PMID 16497549)
